EC 1.13.12.B5: Arachnocampa luciferase (BRENDA)
Synonyms: firefly-like luciferase

Watkins, O.C.; Sharpe, M.L.; Perry, N.B.; Krause, K.L. New Zealand glowworm (Arachnocampa luminosa) bioluminescence is produced by a firefly-like luciferase but an entirely new luciferin (2018), Sci. Rep., 8, 3278 .
Organisms: Arachnocampa luminosa
Natural substrates and products: Arachnocampa luciferin + O2 + ATP -> Arachnocampa oxyluciferin + CO2 + AMP + diphosphate + hv
Substrates and products: Arachnocampa luciferin + O2 + ATP -> Arachnocampa oxyluciferin + CO2 + AMP + diphosphate + hv (the luciferin substrate of this enzyme is produced from xanthurenic acid and tyrosine, and is entirely different to that of the firefy and known luciferins of other glowing creatures. A candidate luciferin structure is proposed)
Names used: firefly-like luciferase